Organism: Mus musculus
Source: PhosphoSitePlus regulatory sites

Modified sites with a known effect (3):
- S19 phosphorylation: STDSAVAsPQRIQIV | function: activity, inhibited | process: transcription, altered | PMID 16887930
- S68 phosphorylation: TGKVILAsPETSSAK | function: activity, inhibited | process: transcription, altered | PMID 16887930
- S351 phosphorylation: HVISRDQsTPIIEVE | function: intracellular localization | process: transcription, inhibited; signaling pathway regulation | note: supress SCD1 gene expression, regulates lipid metabolism through the metformin-AMPK-TR4-SCD1 pathway | PMID 21478464

Protein: Nr2c2 (nuclear receptor subfamily 2, group C, member 2)
Protein type: DNA-binding; Nuclear receptor; Transcription factor
UniProt: P49117
